Plant Extracts (part 16 of 21)
Homo sapiens, Comparative Toxicogenomics Database, MeSH D010936

- [Plant Extracts co-treated with Resveratrol] results in decreased expression of SHISA6 mRNA (PMID 23557933)
- [Plant Extracts co-treated with Resveratrol] results in decreased expression of SHISA9 mRNA (PMID 23557933)
- [Plant Extracts co-treated with Resveratrol] results in increased expression of SHMT2 mRNA (PMID 23557933)
- [Plant Extracts co-treated with Resveratrol] results in decreased expression of SHOX mRNA (PMID 23557933)
- [Plant Extracts co-treated with Resveratrol] results in decreased expression of SHOX2 mRNA (PMID 23557933)
- [Plant Extracts co-treated with Resveratrol] results in increased expression of SHPRH mRNA (PMID 23557933)
- [Plant Extracts co-treated with Resveratrol] results in decreased expression of SHROOM1 mRNA (PMID 23557933)
- [Plant Extracts co-treated with Resveratrol] results in decreased expression of SHROOM4 mRNA (PMID 23557933)
- [Plant Extracts co-treated with Resveratrol] results in decreased expression of SIAH2 mRNA (PMID 23557933)
- [sirtinol results in decreased activity of SIRT1 protein] which results in decreased susceptibility to Plant Extracts (PMID 22563892)
- [Plant Extracts co-treated with Resveratrol] results in increased expression of SIRT5 mRNA (PMID 23557933)
- [Plant Extracts co-treated with Resveratrol] results in decreased expression of SIX4 mRNA (PMID 23557933)
- [Plant Extracts co-treated with Resveratrol] results in decreased expression of SIX5 mRNA (PMID 23557933)
- [Plant Extracts co-treated with Resveratrol] results in increased expression of SKA2 mRNA (PMID 23557933)
- [Plant Extracts co-treated with Resveratrol] results in increased expression of SKIC3 mRNA (PMID 23557933)
- [Plant Extracts co-treated with Resveratrol] results in increased expression of SKIL mRNA (PMID 23557933)
- [Plant Extracts co-treated with Resveratrol] results in decreased expression of SKOR2 mRNA (PMID 23557933)
- [Plant Extracts co-treated with Resveratrol] results in decreased expression of SLAMF9 mRNA (PMID 23557933)
- [Plant Extracts co-treated with Resveratrol] results in decreased expression of SLC10A3 mRNA (PMID 23557933)
- [Plant Extracts co-treated with Resveratrol] results in decreased expression of SLC10A4 mRNA (PMID 23557933)
- [Plant Extracts co-treated with Resveratrol] results in increased expression of SLC11A2 mRNA (PMID 23557933)
- [Plant Extracts co-treated with Resveratrol] results in decreased expression of SLC12A5 mRNA (PMID 23557933)
- [Plant Extracts co-treated with Resveratrol] results in increased expression of SLC12A6 mRNA (PMID 23557933)
- [Plant Extracts co-treated with Resveratrol] results in decreased expression of SLC13A5 mRNA (PMID 23557933)
- [Plant Extracts co-treated with Resveratrol] results in decreased expression of SLC14A2 mRNA (PMID 23557933)
- [Plant Extracts co-treated with Resveratrol] results in increased expression of SLC15A4 mRNA (PMID 23557933)
- [Plant Extracts co-treated with Resveratrol] results in increased expression of SLC16A1 mRNA (PMID 23557933)
- [Plant Extracts co-treated with Resveratrol] results in decreased expression of SLC16A11 mRNA (PMID 23557933)
- [Plant Extracts co-treated with Resveratrol] results in decreased expression of SLC16A12 mRNA (PMID 23557933)
- [Plant Extracts co-treated with Resveratrol] results in decreased expression of SLC16A8 mRNA (PMID 23557933)
- [Plant Extracts co-treated with Resveratrol] results in decreased expression of SLC17A1 mRNA (PMID 23557933)
- [Plant Extracts co-treated with Resveratrol] results in decreased expression of SLC17A2 mRNA (PMID 23557933)
- [Plant Extracts co-treated with Resveratrol] results in decreased expression of SLC17A7 mRNA (PMID 23557933)
- [Plant Extracts co-treated with Resveratrol] results in decreased expression of SLC17A8 mRNA (PMID 23557933)
- [Plant Extracts co-treated with Resveratrol] results in decreased expression of SLC18A1 mRNA (PMID 23557933)
- [Plant Extracts co-treated with Resveratrol] results in decreased expression of SLC19A1 mRNA (PMID 23557933)
- [Plant Extracts co-treated with Resveratrol] results in decreased expression of SLC22A10 mRNA (PMID 23557933)
- [Plant Extracts co-treated with Resveratrol] results in decreased expression of SLC22A2 mRNA (PMID 23557933)
- [Plant Extracts co-treated with Resveratrol] results in decreased expression of SLC22A6 mRNA (PMID 23557933)
- [Plant Extracts co-treated with Resveratrol] results in increased expression of SLC24A1 mRNA (PMID 23557933)
- [Plant Extracts co-treated with Resveratrol] results in increased expression of SLC24A4 mRNA (PMID 23557933)
- [Plant Extracts co-treated with Resveratrol] results in increased expression of SLC25A11 mRNA (PMID 23557933)
- [Plant Extracts co-treated with Resveratrol] results in increased expression of SLC25A13 mRNA (PMID 23557933)
- [Plant Extracts co-treated with Resveratrol] results in decreased expression of SLC25A22 mRNA (PMID 23557933)
- [Plant Extracts co-treated with Resveratrol] results in decreased expression of SLC25A23 mRNA (PMID 23557933)
- [Plant Extracts co-treated with Resveratrol] results in increased expression of SLC25A28 mRNA (PMID 23557933)
- [Plant Extracts co-treated with Resveratrol] results in increased expression of SLC25A32 mRNA (PMID 23557933)
- [Plant Extracts co-treated with Resveratrol] results in decreased expression of SLC25A41 mRNA (PMID 23557933)
- [Plant Extracts co-treated with Resveratrol] results in decreased expression of SLC25A47 mRNA (PMID 23557933)
- [Plant Extracts co-treated with Resveratrol] results in increased expression of SLC25A51 mRNA (PMID 23557933)
- [Plant Extracts co-treated with Resveratrol] results in decreased expression of SLC26A1 mRNA (PMID 23557933)
- [Plant Extracts co-treated with Resveratrol] results in decreased expression of SLC28A1 mRNA (PMID 23557933)
- [Plant Extracts co-treated with Resveratrol] results in decreased expression of SLC28A2 mRNA (PMID 23557933)
- [Plant Extracts co-treated with Resveratrol] results in decreased expression of SLC2A10 mRNA (PMID 23557933)
- [Plant Extracts co-treated with Resveratrol] results in increased expression of SLC2A13 mRNA (PMID 23557933)
- Plant Extracts inhibits the reaction [Glucose results in decreased expression of SLC2A2 protein] (PMID 24262486)
- [Plant Extracts co-treated with Resveratrol] results in decreased expression of SLC2A7 mRNA (PMID 23557933)
- [Plant Extracts co-treated with Resveratrol] results in increased expression of SLC2A9 mRNA (PMID 23557933)
- [Plant Extracts co-treated with Resveratrol] results in decreased expression of SLC30A10 mRNA (PMID 23557933)
- [Plant Extracts co-treated with Resveratrol] results in increased expression of SLC30A7 mRNA (PMID 23557933)
- [Plant Extracts co-treated with Resveratrol] results in increased expression of SLC30A9 mRNA (PMID 23557933)
- [Plant Extracts co-treated with Resveratrol] results in increased expression of SLC33A1 mRNA (PMID 23557933)
- [Plant Extracts co-treated with Resveratrol] results in decreased expression of SLC34A1 mRNA (PMID 23557933)
- [Plant Extracts co-treated with Resveratrol] results in decreased expression of SLC34A3 mRNA (PMID 23557933)
- [Plant Extracts co-treated with Resveratrol] results in increased expression of SLC35B3 mRNA (PMID 23557933)
- [Plant Extracts co-treated with Resveratrol] results in increased expression of SLC35D1 mRNA (PMID 23557933)
- [Plant Extracts co-treated with Resveratrol] results in increased expression of SLC35E3 mRNA (PMID 23557933)
- [Plant Extracts co-treated with Resveratrol] results in decreased expression of SLC35F3 mRNA (PMID 23557933)
- [Plant Extracts co-treated with Resveratrol] results in decreased expression of SLC35F4 mRNA (PMID 23557933)
- [Plant Extracts co-treated with Resveratrol] results in increased expression of SLC35F5 mRNA (PMID 23557933)
- [Plant Extracts co-treated with Resveratrol] results in decreased expression of SLC35G2 mRNA (PMID 23557933)
- [Plant Extracts co-treated with Resveratrol] results in decreased expression of SLC35G3 mRNA (PMID 23557933)
- [Plant Extracts co-treated with Resveratrol] results in decreased expression of SLC35G5 mRNA (PMID 23557933)
- [Plant Extracts co-treated with Resveratrol] results in decreased expression of SLC35G6 mRNA (PMID 23557933)
- [Plant Extracts co-treated with Resveratrol] results in increased expression of SLC37A3 mRNA (PMID 23557933)
- [Plant Extracts co-treated with Resveratrol] results in decreased expression of SLC38A4 mRNA (PMID 23557933)
- [Plant Extracts co-treated with Resveratrol] results in increased expression of SLC38A6 mRNA (PMID 23557933)
- [Plant Extracts co-treated with Resveratrol] results in decreased expression of SLC38A8 mRNA (PMID 23557933)
- [Plant Extracts co-treated with Resveratrol] results in increased expression of SLC39A11 mRNA (PMID 23557933)
- [Plant Extracts co-treated with Resveratrol] results in increased expression of SLC39A9 mRNA (PMID 23557933)
- [Plant Extracts co-treated with Resveratrol] results in increased expression of SLC3A2 mRNA (PMID 23557933)
- [Plant Extracts co-treated with Resveratrol] results in decreased expression of SLC44A4 mRNA (PMID 23557933)
- [Plant Extracts co-treated with Resveratrol] results in decreased expression of SLC45A2 mRNA (PMID 23557933)
- [Plant Extracts co-treated with Resveratrol] results in decreased expression of SLC45A3 mRNA (PMID 23557933)
- [Plant Extracts co-treated with Resveratrol] results in increased expression of SLC46A3 mRNA (PMID 23557933)
- [Plant Extracts co-treated with Resveratrol] results in decreased expression of SLC49A3 mRNA (PMID 23557933)
- [Plant Extracts co-treated with Resveratrol] results in decreased expression of SLC4A11 mRNA (PMID 23557933)
- [Plant Extracts co-treated with Resveratrol] results in decreased expression of SLC4A3 mRNA (PMID 23557933)
- [Plant Extracts co-treated with Resveratrol] results in decreased expression of SLC51A mRNA (PMID 23557933)
- [Plant Extracts co-treated with Resveratrol] results in decreased expression of SLC51B mRNA (PMID 23557933)
- [Plant Extracts co-treated with Resveratrol] results in decreased expression of SLC52A1 mRNA (PMID 23557933)
- [Plant Extracts co-treated with Resveratrol] results in decreased expression of SLC52A2 mRNA (PMID 23557933)
- [Plant Extracts co-treated with Resveratrol] results in decreased expression of SLC52A3 mRNA (PMID 23557933)
- [Plant Extracts co-treated with Resveratrol] results in decreased expression of SLC5A10 mRNA (PMID 23557933)
- [Plant Extracts co-treated with Resveratrol] results in decreased expression of SLC5A12 mRNA (PMID 23557933)
- [Plant Extracts co-treated with Resveratrol] results in decreased expression of SLC5A2 mRNA (PMID 23557933)
- [Plant Extracts co-treated with Resveratrol] results in decreased expression of SLC5A9 mRNA (PMID 23557933)
- [Plant Extracts co-treated with Resveratrol] results in increased expression of SLC60A2 mRNA (PMID 23557933)
- [Plant Extracts co-treated with Resveratrol] results in increased expression of SLC66A3 mRNA (PMID 23557933)
- [Plant Extracts co-treated with Resveratrol] results in decreased expression of SLC6A11 mRNA (PMID 23557933)
- [Plant Extracts co-treated with Resveratrol] results in decreased expression of SLC6A13 mRNA (PMID 23557933)
- [Plant Extracts co-treated with Resveratrol] results in decreased expression of SLC6A18 mRNA (PMID 23557933)
- [Plant Extracts co-treated with Resveratrol] results in decreased expression of SLC6A2 mRNA (PMID 23557933)
- [Plant Extracts co-treated with Resveratrol] results in decreased expression of SLC6A20 mRNA (PMID 23557933)
- [Plant Extracts co-treated with Resveratrol] results in increased expression of SLC71A2 mRNA (PMID 23557933)
- [Plant Extracts co-treated with Resveratrol] results in decreased expression of SLC7A4 mRNA (PMID 23557933)
- [Plant Extracts co-treated with Resveratrol] results in increased expression of SLC7A6OS mRNA (PMID 23557933)
- [Plant Extracts co-treated with Resveratrol] results in decreased expression of SLC9A3 mRNA (PMID 23557933)
- [Plant Extracts co-treated with Resveratrol] results in increased expression of SLC9D1 mRNA (PMID 23557933)
- [Plant Extracts co-treated with Resveratrol] results in decreased expression of SLCO1C1 mRNA (PMID 23557933)
- [Plant Extracts co-treated with Resveratrol] results in decreased expression of SLCO2B1 mRNA (PMID 23557933)
- [Plant Extracts co-treated with Resveratrol] results in decreased expression of SLCO4A1 mRNA (PMID 23557933)
- [Plant Extracts co-treated with Resveratrol] results in increased expression of SLF1 mRNA (PMID 23557933)
- [Plant Extracts co-treated with Resveratrol] results in increased expression of SLF2 mRNA (PMID 23557933)
- [Plant Extracts co-treated with Resveratrol] results in increased expression of SLFN12L mRNA (PMID 23557933)
- [Plant Extracts co-treated with Resveratrol] results in increased expression of SLFN5 mRNA (PMID 23557933)
- [Plant Extracts co-treated with Resveratrol] results in decreased expression of SLFNL1 mRNA (PMID 23557933)
- [Plant Extracts co-treated with Resveratrol] results in increased expression of SLIRP mRNA (PMID 23557933)
- [Plant Extracts co-treated with Resveratrol] results in decreased expression of SLITRK5 mRNA (PMID 23557933)
- [Plant Extracts co-treated with Resveratrol] results in increased expression of SLK mRNA (PMID 23557933)
- [Plant Extracts co-treated with Resveratrol] results in increased expression of SLMAP mRNA (PMID 23557933)
- [Plant Extracts co-treated with Resveratrol] results in increased expression of SMARCA5 mRNA (PMID 23557933)
- [Plant Extracts co-treated with Resveratrol] results in increased expression of SMARCAL1 mRNA (PMID 23557933)
- [Plant Extracts co-treated with Resveratrol] results in increased expression of SMARCE1 mRNA (PMID 23557933)
- [Plant Extracts co-treated with Resveratrol] results in increased expression of SMC2 mRNA (PMID 23557933)
- [Plant Extracts co-treated with Resveratrol] results in increased expression of SMC4 mRNA (PMID 23557933)
- [Plant Extracts co-treated with Resveratrol] results in increased expression of SMC5 mRNA (PMID 23557933)
- [Plant Extracts co-treated with Resveratrol] results in increased expression of SMC6 mRNA (PMID 23557933)
- [Plant Extracts co-treated with Resveratrol] results in increased expression of SMCHD1 mRNA (PMID 23557933)
- [Plant Extracts co-treated with Resveratrol] results in decreased expression of SMCO1 mRNA (PMID 23557933)
- [Plant Extracts co-treated with Resveratrol] results in decreased expression of SMCO3 mRNA (PMID 23557933)
- [Plant Extracts co-treated with Resveratrol] results in increased expression of SMIM15 mRNA (PMID 23557933)
- [Plant Extracts co-treated with Resveratrol] results in decreased expression of SMIM24 mRNA (PMID 23557933)
- [Plant Extracts co-treated with Resveratrol] results in decreased expression of SMIM45 mRNA (PMID 23557933)
- [Plant Extracts co-treated with Resveratrol] results in increased expression of SMIM7 mRNA (PMID 23557933)
- [Plant Extracts co-treated with Resveratrol] results in increased expression of SMIM8 mRNA (PMID 23557933)
- [Plant Extracts co-treated with Resveratrol] results in decreased expression of SMOC1 mRNA (PMID 23557933)
- [Plant Extracts co-treated with Resveratrol] results in decreased expression of SMPDL3B mRNA (PMID 23557933)
- [Plant Extracts co-treated with Resveratrol] results in decreased expression of SMTN mRNA (PMID 23557933)
- [Plant Extracts co-treated with Resveratrol] results in decreased expression of SMTNL2 mRNA (PMID 23557933)
- [Plant Extracts co-treated with Resveratrol] results in increased expression of SMURF1 mRNA (PMID 23557933)
- [Plant Extracts co-treated with Resveratrol] results in increased expression of SMYD3 mRNA (PMID 23557933)
- [Plant Extracts co-treated with Resveratrol] results in decreased expression of SMYD5 mRNA (PMID 23557933)
- [Plant Extracts co-treated with Resveratrol] results in decreased expression of SNAI2 mRNA (PMID 23557933)
- [Plant Extracts co-treated with Resveratrol] results in increased expression of SNAP23 mRNA (PMID 23557933)
- Plant Extracts affects the reaction [Lipopolysaccharides affects the expression of SNAP25 mRNA] (PMID 28070326)
- [Plant Extracts co-treated with Resveratrol] results in increased expression of SNAPC5 mRNA (PMID 23557933)
- [Plant Extracts co-treated with Resveratrol] results in increased expression of SNAPIN mRNA (PMID 23557933)
- [Plant Extracts co-treated with Resveratrol] results in increased expression of SNHG12 mRNA (PMID 23557933)
- [Plant Extracts co-treated with Resveratrol] results in increased expression of SNORA28 mRNA (PMID 23557933)
- [Plant Extracts co-treated with Resveratrol] results in increased expression of SNORA29 mRNA (PMID 23557933)
- [Plant Extracts co-treated with Resveratrol] results in increased expression of SNORA38 mRNA (PMID 23557933)
- [Plant Extracts co-treated with Resveratrol] results in decreased expression of SNORA38B mRNA (PMID 23557933)
- [Plant Extracts co-treated with Resveratrol] results in increased expression of SNORA5A mRNA (PMID 23557933)
- [Plant Extracts co-treated with Resveratrol] results in decreased expression of SNORA80A mRNA (PMID 23557933)
- [Plant Extracts co-treated with Resveratrol] results in decreased expression of SNORC mRNA (PMID 23557933)
- [Plant Extracts co-treated with Resveratrol] results in increased expression of SNORD101 mRNA (PMID 23557933)
- [Plant Extracts co-treated with Resveratrol] results in increased expression of SNORD21 mRNA (PMID 23557933)
- [Plant Extracts co-treated with Resveratrol] results in increased expression of SNORD22 mRNA (PMID 23557933)
- [Plant Extracts co-treated with Resveratrol] results in decreased expression of SNORD32B mRNA (PMID 23557933)
- [Plant Extracts co-treated with Resveratrol] results in decreased expression of SNORD34 mRNA (PMID 23557933)
- [Plant Extracts co-treated with Resveratrol] results in increased expression of SNORD38A mRNA (PMID 23557933)
- [Plant Extracts co-treated with Resveratrol] results in increased expression of SNORD38B mRNA (PMID 23557933)
- [Plant Extracts co-treated with Resveratrol] results in increased expression of SNORD4A mRNA (PMID 23557933)
- [Plant Extracts co-treated with Resveratrol] results in decreased expression of SNORD50A mRNA (PMID 23557933)
- [Plant Extracts co-treated with Resveratrol] results in increased expression of SNORD50B mRNA (PMID 23557933)
- [Plant Extracts co-treated with Resveratrol] results in decreased expression of SNORD54 mRNA (PMID 23557933)
- [Plant Extracts co-treated with Resveratrol] results in increased expression of SNORD54 mRNA (PMID 23557933)
- [Plant Extracts co-treated with Resveratrol] results in increased expression of SNORD73A mRNA (PMID 23557933)
- [Plant Extracts co-treated with Resveratrol] results in increased expression of SNRNP70 mRNA (PMID 23557933)
- [Plant Extracts co-treated with Resveratrol] results in increased expression of SNRPD3 mRNA (PMID 23557933)
- [Plant Extracts co-treated with Resveratrol] results in increased expression of SNRPF mRNA (PMID 23557933)
- [Plant Extracts co-treated with Resveratrol] results in decreased expression of SNRPN mRNA (PMID 23557933)
- [Plant Extracts co-treated with Resveratrol] results in decreased expression of SNTA1 mRNA (PMID 23557933)
- [Plant Extracts co-treated with Resveratrol] results in increased expression of SNTB2 mRNA (PMID 23557933)
- [Plant Extracts co-treated with Resveratrol] results in increased expression of SNW1 mRNA (PMID 23557933)
- [Plant Extracts co-treated with Resveratrol] results in increased expression of SNX10 mRNA (PMID 23557933)
- [Plant Extracts co-treated with Resveratrol] results in increased expression of SNX14 mRNA (PMID 23557933)
- [Plant Extracts co-treated with Resveratrol] results in decreased expression of SNX15 mRNA (PMID 23557933)
- [Plant Extracts co-treated with Resveratrol] results in increased expression of SNX29 mRNA (PMID 23557933)
- [Plant Extracts co-treated with Resveratrol] results in increased expression of SNX30 mRNA (PMID 23557933)
- [Plant Extracts co-treated with Resveratrol] results in increased expression of SNX4 mRNA (PMID 23557933)
- [Plant Extracts co-treated with Resveratrol] results in decreased expression of SOBP mRNA (PMID 23557933)
- [Resveratrol co-treated with Plant Extracts] inhibits the reaction [[Dietary Fats co-treated with Dietary Carbohydrates] results in increased expression of SOCS3 protein] (PMID 21289251)
- [Plant Extracts co-treated with Resveratrol] results in increased expression of SOCS4 mRNA (PMID 23557933)
- Copper inhibits the reaction [Plant Extracts results in increased expression of SOD1 protein] (PMID 16962711)
- Plant Extracts affects the reaction [Lipopolysaccharides affects the expression of SOD1 mRNA] (PMID 28070326)
- Plant Extracts inhibits the reaction [Hydrogen Peroxide results in decreased expression of SOD1 protein] (PMID 22902249)
- Plant Extracts inhibits the reaction [linsidomine results in decreased activity of and results in decreased expression of SOD1 protein] (PMID 23174672)
- Plant Extracts inhibits the reaction [Paraquat results in decreased expression of SOD1 mRNA] (PMID 30243747)
- Plant Extracts promotes the reaction [manganese(III)-tetrakis(4-benzoic acid)porphyrin results in decreased expression of SOD1 mRNA] (PMID 30243747)
- Plant Extracts inhibits the reaction [Hydrogen Peroxide results in decreased expression of SOD2 protein] (PMID 22902249)
- Plant Extracts inhibits the reaction [Oxygen deficiency results in increased expression of SOD2 protein] (PMID 23452621)
- Plant Extracts inhibits the reaction [Paraquat results in decreased expression of SOD2 mRNA] (PMID 30243747)
- Plant Extracts inhibits the reaction [[Sodium Cholate co-treated with Deoxycholic Acid co-treated with Glycocholic Acid co-treated with Taurocholic Acid] results in decreased expression of and results in decreased activity of SOD2 protein] (PMID 22316666)
- Plant Extracts inhibits the reaction [[Sodium Cholate co-treated with Deoxycholic Acid co-treated with Glycocholic Acid co-treated with Taurocholic Acid] results in increased expression of and results in decreased activity of SOD2 protein] (PMID 22316666)
- Plant Extracts inhibits the reaction [tert-Butylhydroperoxide results in decreased expression of SOD2 protein] (PMID 27050144)
- Plant Extracts promotes the reaction [manganese(III)-tetrakis(4-benzoic acid)porphyrin results in increased expression of SOD2 mRNA] (PMID 30243747)
- [Plant Extracts co-treated with Resveratrol] results in decreased expression of SOHLH1 mRNA (PMID 23557933)
- [Plant Extracts co-treated with Resveratrol] results in decreased expression of SORBS3 mRNA (PMID 23557933)
- [Plant Extracts co-treated with Resveratrol] results in decreased expression of SOWAHA mRNA (PMID 23557933)
- [Plant Extracts co-treated with Resveratrol] results in decreased expression of SOX11 mRNA (PMID 23557933)
- [Plant Extracts co-treated with Resveratrol] results in decreased expression of SOX13 mRNA (PMID 23557933)
- [Plant Extracts co-treated with Resveratrol] results in decreased expression of SOX14 mRNA (PMID 23557933)
- [Plant Extracts co-treated with Resveratrol] results in decreased expression of SOX15 mRNA (PMID 23557933)
- [Plant Extracts co-treated with Resveratrol] results in decreased expression of SOX18 mRNA (PMID 23557933)
- [Plant Extracts co-treated with Resveratrol] results in decreased expression of SOX3 mRNA (PMID 23557933)
- [Plant Extracts co-treated with Resveratrol] results in decreased expression of SOX30 mRNA (PMID 23557933)
- [Plant Extracts co-treated with Resveratrol] results in decreased expression of SOX8 mRNA (PMID 23557933)
- [Plant Extracts co-treated with Resveratrol] results in decreased expression of SOX9 mRNA (PMID 23557933)
- [Plant Extracts co-treated with Resveratrol] results in decreased expression of SP5 mRNA (PMID 23557933)
- [Plant Extracts co-treated with Resveratrol] results in decreased expression of SP8 mRNA (PMID 23557933)
- [Plant Extracts co-treated with Resveratrol] results in increased expression of SPAG5 mRNA (PMID 23557933)
- [Plant Extracts co-treated with Resveratrol] results in increased expression of SPAG9 mRNA (PMID 23557933)
- [Plant Extracts co-treated with Resveratrol] results in decreased expression of SPANXA2-OT1 mRNA (PMID 23557933)
- [Plant Extracts co-treated with Resveratrol] results in decreased expression of SPANXC mRNA (PMID 23557933)
- [Plant Extracts co-treated with Resveratrol] results in decreased expression of SPATA3 mRNA (PMID 23557933)
- [Plant Extracts co-treated with Resveratrol] results in decreased expression of SPATA31D1 mRNA (PMID 23557933)
- [Plant Extracts co-treated with Resveratrol] results in decreased expression of SPATA31E1 mRNA (PMID 23557933)
- [Plant Extracts co-treated with Resveratrol] results in increased expression of SPATA7 mRNA (PMID 23557933)
- [Plant Extracts co-treated with Resveratrol] results in decreased expression of SPATA8 mRNA (PMID 23557933)
- [Plant Extracts co-treated with Resveratrol] results in decreased expression of SPATC1 mRNA (PMID 23557933)
- [Plant Extracts co-treated with Resveratrol] results in decreased expression of SPATS1 mRNA (PMID 23557933)
- [Plant Extracts co-treated with Resveratrol] results in increased expression of SPATS2 mRNA (PMID 23557933)
- [Plant Extracts co-treated with Resveratrol] results in decreased expression of SPDYE4 mRNA (PMID 23557933)
- [Plant Extracts co-treated with Resveratrol] results in decreased expression of SPDYE8 mRNA (PMID 23557933)
- [Plant Extracts co-treated with Resveratrol] results in decreased expression of SPEG mRNA (PMID 23557933)
- [Plant Extracts co-treated with Resveratrol] results in decreased expression of SPEM1 mRNA (PMID 23557933)
- [Plant Extracts co-treated with Resveratrol] results in increased expression of SPG11 mRNA (PMID 23557933)
- [Plant Extracts co-treated with Resveratrol] results in decreased expression of SPHK2 mRNA (PMID 23557933)
- [Plant Extracts co-treated with Resveratrol] results in increased expression of SPIN3 mRNA (PMID 23557933)
- [Plant Extracts co-treated with Resveratrol] results in decreased expression of SPIRE2 mRNA (PMID 23557933)
- [Plant Extracts co-treated with Resveratrol] results in decreased expression of SPMIP6 mRNA (PMID 23557933)
- [Plant Extracts co-treated with Resveratrol] results in decreased expression of SPMIP8 mRNA (PMID 23557933)
- [Plant Extracts co-treated with Resveratrol] results in decreased expression of SPMIP9 mRNA (PMID 23557933)
- [Plant Extracts co-treated with Resveratrol] results in decreased expression of SPNS2 mRNA (PMID 23557933)
- [Plant Extracts co-treated with Resveratrol] results in increased expression of SPOP mRNA (PMID 23557933)
- [Plant Extracts co-treated with Resveratrol] results in increased expression of SPOPL mRNA (PMID 23557933)
- [Plant Extracts co-treated with Resveratrol] results in decreased expression of SPPL2C mRNA (PMID 23557933)
- [Plant Extracts co-treated with Resveratrol] results in decreased expression of SPRR1B mRNA (PMID 23557933)
- [Plant Extracts co-treated with Resveratrol] results in decreased expression of SPRR4 mRNA (PMID 23557933)
- [Plant Extracts co-treated with Resveratrol] results in decreased expression of SPSB4 mRNA (PMID 23557933)
- [Plant Extracts co-treated with Resveratrol] results in increased expression of SPTAN1 mRNA (PMID 23557933)
- [Plant Extracts co-treated with Resveratrol] results in increased expression of SPTLC2 mRNA (PMID 23557933)
- [Plant Extracts co-treated with Resveratrol] results in increased expression of SQLE mRNA (PMID 23557933)
- [Plant Extracts co-treated with Resveratrol] results in increased expression of SQOR mRNA (PMID 23557933)
- Plant Extracts inhibits the reaction [Oleic Acid results in decreased expression of SREBF1 mRNA] (PMID 23603006)
- Plant Extracts inhibits the reaction [Oleic Acid results in decreased expression of SREBF1 protein] (PMID 23603006)
- [Plant Extracts co-treated with Resveratrol] results in increased expression of SREK1 mRNA (PMID 23557933)
- [Plant Extracts co-treated with Resveratrol] results in decreased expression of SRF mRNA (PMID 23557933)
- [Plant Extracts co-treated with Resveratrol] results in increased expression of SRP54 mRNA (PMID 23557933)
- [Plant Extracts co-treated with Resveratrol] results in increased expression of SRP68 mRNA (PMID 23557933)
- [Plant Extracts co-treated with Resveratrol] results in increased expression of SRP9 mRNA (PMID 23557933)
- [Plant Extracts co-treated with Resveratrol] results in increased expression of SRPRA mRNA (PMID 23557933)
- [Plant Extracts co-treated with Resveratrol] results in decreased expression of SRPX2 mRNA (PMID 23557933)
- [Plant Extracts co-treated with Resveratrol] results in increased expression of SRRD mRNA (PMID 23557933)
- [Plant Extracts co-treated with Resveratrol] results in decreased expression of SRRM4 mRNA (PMID 23557933)
- [Plant Extracts co-treated with Resveratrol] results in increased expression of SRSF10 mRNA (PMID 23557933)
- [Plant Extracts co-treated with Resveratrol] results in increased expression of SRSF4 mRNA (PMID 23557933)
- [Plant Extracts co-treated with Aflatoxin B1 co-treated with aflatoxin B2 co-treated with aflatoxin G1 co-treated with aflatoxin G2] results in decreased expression of SRXN1 mRNA (PMID 31904472)
- [Plant Extracts co-treated with beauvericin co-treated with enniatins] results in decreased expression of SRXN1 mRNA (PMID 34015425)
- [Plant Extracts co-treated with beauvericin] results in decreased expression of SRXN1 mRNA (PMID 34015425)
- [Plant Extracts co-treated with ochratoxin A] results in decreased expression of SRXN1 mRNA (PMID 34015425)
- [Plant Extracts co-treated with Zearalenone] results in decreased expression of SRXN1 mRNA (PMID 34015425)
